RBBP4: innate immunity interactions
Curated in InnateDB. Organism: Homo sapiens.

- RNF2 (RING1B) physically associates with RBBP4 (physical association). anti bait coimmunoprecipitation, epithelial cell, prostate gland, PMID 24457600